Organism: Homo sapiens

Regulation collected from pathway and interaction resources:
1. CALM1 (Calmodulin-1) activates [this gene product] [CA1, CellTalkDB, Cui2007, Fantom5, Guide2Pharma, Wang, iTALK; PMID 15082510, 8557689]
2. CALM2 (Calmodulin-2) activates [this gene product] [CA1, CellTalkDB, Cui2007, Fantom5, Guide2Pharma, Wang, iTALK, scConnect; PMID 15082510, 32196115]
3. CALM3 (Calmodulin-3) activates [this gene product] [CA1, CellTalkDB, Cui2007, Fantom5, Guide2Pharma, Wang, iTALK; PMID 15082510, 32196115]
4. Signalling regulators without a cited paper, each activates [this gene product]: CALML3, CALML5, CALML6 [Wang]
5. AR (Androgen receptor) regulates transcription of [this gene product] [HTRIdb; PMID 20610535]

Intercellular roles and location: intracellular

Target: PDE1C
Identifier: Q14123
Protein name: Dual specificity calcium/calmodulin-dependent 3',5'-cyclic nucleotide phosphodiesterase 1C